Text mining of the figure suggests these Homo sapiens genes: SMPD1, EPHB2, MAPK1, MAPK3, MITF, BCL2, CDK2, MET

Caption: Schematic representation of A-SMase-driven Mitf pathway
Paper: Acid sphingomyelinase determines melanoma progression and metastatic behaviour via the microphtalmia-associated transcription factor signalling pathway. L Bizzozero, et al. Cell Death Differ. 2014 Apr;21(4):507-520. PMC3950316, F8
Pathway figure: Schematic representation of A-SMase-driven Mitf pathway
